SNHG15 (Homo sapiens): relations recorded in Comparative Toxicogenomics Database

SNHG15 is affected by 17beta-estradiol [PMID 20106945, 31614463]; 5-fluorouracil [PMID 15331170]; N,N-diethyl-m-toluamide [PMID 28991164]; S-(1,2-dichlorovinyl)-L-cysteine [PMID 35811015]; aflatoxin B1 [PMID 27153756]; all-trans-retinoic acid [PMID 23724009]; benzo[a]pyrene [PMID 20106945, 32234424]; butanal [PMID 26079696]; cisplatin [PMID 27392435]; cycloheximide [PMID 24036268]; cyclosporin A [PMID 20106945]; cylindrospermopsin [PMID 24921660]; doxorubicin [PMID 29803840]; fipronil [PMID 28991164]; formaldehyde [PMID 23649840]; lipopolysaccharide [PMID 35811015]; melphalan [PMID 22363485]; methyl methanesulfonate [PMID 23649840]; nickel atom [PMID 24768652, 25583101]; paracetamol [PMID 29067470]; perfluorononanoic acid [PMID 32588087]; silicon dioxide [PMID 25895662]; temozolomide [PMID 31758290]; thapsigargin [PMID 29453283]; tunicamycin [PMID 29453283].
SNHG15 is affected by valproic acid [PMID 23179753, 25979313].